INTS13 (chromosome 12 open reading frame 11)
Signalling relations curated in SPIKE. Organism: Homo sapiens.

Interacts with: ZNF655 (Y2H) [PMID 17145710]